Compound: 2-cis,6-trans-Farnesyl diphosphate
KEGG compound C16826
Also called: (2Z,6E)-Farnesyl diphosphate

Properties
- Formula: C15H28O7P2
- Exact mass: 382.1310
- Mol weight: 382.33

Reactions
- Geranyl diphosphate + Isopentenyl diphosphate <=> 2-cis,6-trans-Farnesyl diphosphate + Diphosphate (R08528, EC 2.5.1.68)
- trans,trans-Farnesyl diphosphate <=> 2-cis,6-trans-Farnesyl diphosphate (R08746)
- 2-cis,6-trans-Farnesyl diphosphate + 7 Isopentenyl diphosphate <=> trans,octacis-Decaprenyl diphosphate + 7 Diphosphate (R09244, EC 2.5.1.86)
- 2-cis,6-trans-Farnesyl diphosphate <=> (-)-gamma-Cadinene + Diphosphate (R09610, EC 4.2.3.62)
- 2-cis,6-trans-Farnesyl diphosphate + n Isopentenyl diphosphate <=> n Diphosphate + trans,polycis-Polyprenyl diphosphate (R09731, EC 2.5.1.88)
- 2-cis,6-trans-Farnesyl diphosphate <=> (+)-2-epi-Prezizaene + Diphosphate (R13310, EC 4.2.3.226)
- 2-cis,6-trans-Farnesyl diphosphate <=> (-)-alpha-Cedrene + Diphosphate (R13311, EC 4.2.3.227)

Pathways
- Terpenoid backbone biosynthesis (map00900)
- Biosynthesis of secondary metabolites (map01110)

Classification
- Lipids > PR  Prenol lipids > PR01 Isoprenoids > PR0103 C15 isoprenoids (sesquiterpenes) > PR010301 Acyclic farnesane sesquiterpenoids

Cross-references
- PubChem: 96023350
- LIPIDMAPS: LMPR0103010010
- NIKKAJI: J1.333.744F
